Mn(2+)-dependent ADP-ribose/CDP-alcohol diphosphatase
Rhea reaction RHEA:61436

Enzyme classification: EC 3.6.1.53, Mn(2+)-dependent ADP-ribose/CDP-alcohol diphosphatase; EC 3.6.1.6, nucleoside diphosphate phosphatase
Equation: ADP + H2O = AMP + phosphate + H(+)
Left side:
- ADP [ADP(3−)]: CHEBI:456216; formula C10H12N5O10P2, charge -3; SMILES Nc1ncnc2c1ncn2[C@@H]1O[C@H](COP(=O)([O-])OP(=O)([O-])[O-])[C@@H](O)[C@H]1O
- H2O [water]: CHEBI:15377; formula H2O, charge 0; SMILES O
Right side:
- AMP [adenosine 5'-monophosphate(2−)]: CHEBI:456215; formula C10H12N5O7P, charge -2; SMILES Nc1ncnc2c1ncn2[C@@H]1O[C@H](COP(=O)([O-])[O-])[C@@H](O)[C@H]1O
- phosphate [hydrogenphosphate]: CHEBI:43474; formula HO4P, charge -2; SMILES O=P([O-])([O-])O
- H(+) [hydron]: CHEBI:15378; formula H, charge 1; SMILES [H+]
Reaction SMILES (left to right): NC1=NC=NC2=C1N=CN2[C@@H]1O[C@H](COP(=O)([O-])OP(=O)([O-])[O-])[C@@H](O)[C@H]1O.[H]O[H]>>NC1=NC=NC2=C1N=CN2[C@@H]1O[C@H](COP(=O)([O-])[O-])[C@@H](O)[C@H]1O.O=P([O-])([O-])O.[H+]
Status: approved, chemically balanced.
Gene Ontology function: GO:0043262 ADP phosphatase activity
Cross-references: MetaCyc RXN-10862; KEGG R00122
Comment: Possibly: RHEA:61436 part of RHEA:20988 (PMID:15576788 and PMID:8529670)
Specific form of: a ribonucleoside 5'-diphosphate + H2O = a ribonucleoside 5'-phosphate + phosphate + H(+) (RHEA:36799)

Enzymes curated in Swiss-Prot (43 proteins, 18 organisms):
- Danio rerio (Zebrafish) (Brachydanio rerio): adprm, Manganese-dependent ADP-ribose/CDP-alcohol diphosphatase (Q7T291; experimental; PMID:22848751)
- Gallus gallus (Chicken): ENTPD5, Ectonucleoside triphosphate diphosphohydrolase 5 (E1C1L6; physiological direction left-to-right; by similarity); ENTPD8, Ectonucleoside triphosphate diphosphohydrolase 8 (O93295; physiological direction left-to-right; experimental; PMID:11985621, PMID:16101300); ENTPD2, Ectonucleoside triphosphate diphosphohydrolase 2 (P79784; physiological direction left-to-right; by similarity); ALPL, Alkaline phosphatase, tissue-nonspecific isozyme (Q92058; physiological direction left-to-right; by similarity)
- Homo sapiens (Human): ENTPD3, Ectonucleoside triphosphate diphosphohydrolase 3 (O75355; physiological direction left-to-right; experimental; PMID:10231536, PMID:11300774, PMID:15966724, PMID:9675246); ENTPD5, Nucleoside diphosphate phosphatase ENTPD5 (O75356; physiological direction left-to-right; experimental; PMID:10400613); ALPL, Alkaline phosphatase, tissue-nonspecific isozyme (P05186; physiological direction left-to-right; by similarity); ENTPD1, Ectonucleoside triphosphate diphosphohydrolase 1 (P49961; physiological direction left-to-right; experimental; PMID:8529670, PMID:8626624, PMID:8955160, PMID:8996251, PMID:10636909); ADPRM, Manganese-dependent ADP-ribose/CDP-alcohol diphosphatase (Q3LIE5; experimental; PMID:25692488); ENTPD8, Ectonucleoside triphosphate diphosphohydrolase 8 (Q5MY95; physiological direction left-to-right; experimental; PMID:17095758); ENTPD2, Ectonucleoside triphosphate diphosphohydrolase 2 (Q9Y5L3; physiological direction left-to-right; experimental; PMID:10510450, PMID:12888562, PMID:16101300, PMID:18404504)
- Macrovipera lebetinus (Levantine viper) (Vipera lebetina): Venom phosphodiesterase (W8E7D1; experimental; PMID:25079051); Snake venom 5'-nucleotidase (W8EFS0; experimental; PMID:25434533)
- Mus musculus (Mouse): Entpd2, Ectonucleoside triphosphate diphosphohydrolase 2 (O55026; physiological direction left-to-right; experimental; PMID:18404504, PMID:9624117); Alpl, Alkaline phosphatase, tissue-nonspecific isozyme (P09242; physiological direction left-to-right; experimental; PMID:19874193); Entpd1, Ectonucleoside triphosphate diphosphohydrolase 1 (P55772; physiological direction left-to-right; by similarity); Entpd8, Ectonucleoside triphosphate diphosphohydrolase 8 (Q8K0L2; physiological direction left-to-right; experimental; PMID:15122917); Adprm, Manganese-dependent ADP-ribose/CDP-alcohol diphosphatase (Q99KS6; by similarity); Entpd5, Ectonucleoside triphosphate diphosphohydrolase 5 (Q9WUZ9; physiological direction left-to-right; by similarity)
- Rattus norvegicus (Rat): Entpd2, Ectonucleoside triphosphate diphosphohydrolase 2 (O35795; physiological direction left-to-right; experimental; PMID:10231370, PMID:11229804, PMID:15362980, PMID:23830739, PMID:9364474); Alpl, Alkaline phosphatase, tissue-nonspecific isozyme (P08289; physiological direction left-to-right; by similarity); Entpd1, Ectonucleoside triphosphate diphosphohydrolase 1 (P97687; physiological direction left-to-right; experimental; PMID:22100451, PMID:9221928, PMID:9364474); Entpd8, Ectonucleoside triphosphate diphosphohydrolase 8 (Q5DRK1; physiological direction left-to-right; experimental; PMID:17095758); Adprm, Manganese-dependent ADP-ribose/CDP-alcohol diphosphatase (Q5M886; experimental; PMID:18352857); Entpd5, Ectonucleoside triphosphate diphosphohydrolase 5 (Q6P6S9; physiological direction left-to-right; by similarity)
- Staphylococcus aureus (strain N315): SA1684, Nucleoside triphosphate/diphosphate phosphatase (Q7A4T2; experimental; PMID:33955674)
- Staphylococcus aureus (strain NCTC 8325 / PS 47): SAOUHSC_02004, Nucleoside triphosphate/diphosphate phosphatase (Q2G2M8; experimental; PMID:27422825)
- Sus scrofa (Pig): ENTPD1, Ectonucleoside triphosphate diphosphohydrolase 1 (Q9MYU4; physiological direction left-to-right; experimental; PMID:10866813, PMID:8996251)
- Ailuropoda melanoleuca (Giant panda): ENTPD5, Ectonucleoside triphosphate diphosphohydrolase 5 (D2GZV9; physiological direction left-to-right; by similarity)
- Bos taurus (Bovine): ENTPD8, Ectonucleoside triphosphate diphosphohydrolase 8 (A0JND9; physiological direction left-to-right; by similarity); ADPRM, Manganese-dependent ADP-ribose/CDP-alcohol diphosphatase (A7YY53; by similarity); ENTPD5, Ectonucleoside triphosphate diphosphohydrolase 5 (E1BPW0; physiological direction left-to-right; by similarity); ENTPD1, Ectonucleoside triphosphate diphosphohydrolase 1 (O18956; physiological direction left-to-right; by similarity); ALPL, Alkaline phosphatase, tissue-nonspecific isozyme (P09487; physiological direction left-to-right; by similarity)
- Crotalus adamanteus (Eastern diamondback rattlesnake): Venom phosphodiesterase 2 (J3SBP3; by similarity); Venom phosphodiesterase 1 (J3SEZ3; by similarity)
- Crotalus durissus terrificus (South American rattlesnake): Venom phosphodiesterase CdcPDE (P0DQQ4; by similarity)
- Felis catus (Cat) (Felis silvestris catus): ALPL, Alkaline phosphatase, tissue-nonspecific isozyme (Q29486; physiological direction left-to-right; by similarity)
- Mesocricetus auratus (Golden hamster): ENTPD5, Ectonucleoside triphosphate diphosphohydrolase 5 (Q9QYC8; physiological direction left-to-right; by similarity)
- Naja atra (Chinese cobra): Venom phosphodiesterase (A0A2D0TC04; by similarity)
- Xenopus laevis (African clawed frog): adprm, Manganese-dependent ADP-ribose/CDP-alcohol diphosphatase (Q7T0Q0; by similarity)
- Xenopus tropicalis (Western clawed frog) (Silurana tropicalis): adprm, Manganese-dependent ADP-ribose/CDP-alcohol diphosphatase (Q66JJ3; by similarity)

Literature: PMID:15576788, PMID:25079051, PMID:8529670, PMID:11041856
